Dysregulated miRNA in the WNT/Beta-catenin liver cancer pathway
The Regulatory Role of MicroRNA in Hepatitis-B Virus-Associated Hepatocellular Carcinoma (HBV-HCC) Pathogenesis. Kurt Sartorius, et al. Cells. 2019 Dec;8(12):1504. PMC6953055, F2

Dysregulated miRNA in the WNT/β-catenin liver cancer pathway. HBV-specific abbreviations DCC6 (DCC-adaptor protein), DNA METH (DNA methylation), HISTONE METH ((histone methylation), PPARγ (peroxisome proliferator-activated receptor gamma), EMT (epithelial mesenchymal transition).

Text mining of the figure suggests these Homo sapiens genes: TRPS1, PDCD4, ZEB1, APC, CTNNB1
